# CASP6
Type: protein
Organism: Homo sapiens
Identifier: P55212
Protein name: Caspase-6

Curated causal relations that act on it:
- CASP3 (Caspase-3) up-regulates CASP6 by cleavage.
  Evidence (PMID 9922454; Homo sapiens): Caspase-3 is required for the activation of caspases 6
- CASP8 (Caspase-8) up-regulates CASP6 by cleavage.
  Evidence (PMID 9727491; Homo sapiens): Casp8 can activate downstream caspases like caspase-6, and caspase-7 by directly cleaving them.
- Caspase 3 complex (complex: CASP3) up-regulates CASP6 by cleavage.
  Evidence (PMID 9922454; Homo sapiens): Caspase-3 is required for the activation of caspases 6
- Caspase 8 complex (complex: CASP8) up-regulates CASP6 by cleavage.
  Evidence (PMID 9727491; Homo sapiens): Casp8 can activate downstream caspases like caspase-6, and caspase-7 by directly cleaving them.
- NUAK1 (NUAK family SNF1-like kinase 1) down-regulates the activity of CASP6 by phosphorylation at Ser257 (TLVNRKVsQRRVDFC).
  Evidence (PMID 15273717; in vitro): ARK5 negatively regulates procaspase-6 by phosphorylation at Ser257, leading to resistance to the FasL/Fas system.